Relations of Homo sapiens PELI2 in Comparative Toxicogenomics Database, through Pathway Commons

PELI2 is affected by 2,3,7,8-tetrachlorodibenzodioxine [PMID 29704546]; Aflatoxin B2 alpha [PMID 30157460]; Arsenic [PMID 25304211]; Resveratrol [PMID 23557933]; all-trans-retinoic acid [PMID 23830798]; benzo[a]pyrene [PMID 27901495]; benzo[a]pyrene diol epoxide I [PMID 20382639]; bisphenol A [PMID 29275510, 30816183, 32528016, 33296240, 34947998]; cisplatin [PMID 27392435, 27594783]; clothianidin [PMID 31626844]; cyclosporin A [PMID 20106945, 27989131]; diazinon [PMID 22964155]; doxorubicin [PMID 29803840]; genistein [PMID 26865667]; nickel atom [PMID 24768652, 25583101]; ozone [PMID 35430440]; silicon dioxide [PMID 25895662]; sunitinib [PMID 31533062]; temozolomide [PMID 31758290]; valproic acid [PMID 23179753, 25979313, 27188386, 29154799].